MNXR202262: reaction in the MetaNetX namespace

Reaction: D-alanine (MNXM1105731) [side 1] + 2 Na(+) (MNXM27) [side 1] + chloride (MNXM735978) [side 1] = D-alanine (MNXM1105731) [side 2] + 2 Na(+) (MNXM27) [side 2] + chloride (MNXM735978) [side 2]
Mass and charge balanced. Transport between compartments.

The same reaction in each source database:
- Rhea 75319: D-alanine(out) + chloride(out) + 2 Na(+)(out) = D-alanine(in) + chloride(in) + 2 Na(+)(in)
